Receptor: AT5G56040
Organism: Arabidopsis thaliana

Ligands in cell-cell communication lists:
1. CLE43 (CLAVATA3/ESR (CLE)-related protein 43): listed by PlantPhoneDB; from literature
2. CLE45 (CLAVATA3/ESR (CLE)-related protein 45): listed by PlantPhoneDB; from STRING; from literature
3. RGF1: listed by PlantPhoneDB; from literature